CD3E
Type: protein
Organism: Homo sapiens
Identifier: P07766
Protein name: T-cell surface glycoprotein CD3 epsilon chain

Curated causal relations that act on it:
1. STOML2 (Stomatin-like protein 2, mitochondrial) up-regulates the activity of CD3E by binding.
  Evidence (PMID 18641330; Homo sapiens, JURKAT cell): We observed that SLP-2 steadily associated with the CD3-epsilon chain of the TCR complex under resting conditions and during the 60 min of stimulation The SLP-2-associated pool of these molecules became phosphorylated/activated in a sequential manner, a profile compatible with their temporal involvement in early TCR signalling.
2. LCK (Tyrosine-protein kinase Lck) up-regulates the activity of CD3E by phosphorylation at Tyr199 (RKGQRDLySGLNQRR), Tyr188 (PPVPNPDyEPIRKGQ).
  Evidence (PMID 11855827; Chlorocebus aethiops): Tyrosine Phosphorylation of CD8- Chimeras by Lck and ZAP-70 in COS Cells. both Y170F and Y181F chimeric proteins could be efficiently phosphorylated by Lck in vivo. phosphorylation of Y170 and Y181 within CD3- –ITAM provides to CD3- the potential to interact with multiple downstream effectors and signaling pathways.
  Evidence (PMID 2470098; Mus musculus): Last, we demonstrate directly that members of the CD3 complex, including the gamma, delta, and epsilon chains, as well as a putative zeta subunit, can be phosphorylated at tyrosine residues by the CD4/CD8.p56lck complex.